MNXR201566: reaction in the MetaNetX namespace

Reaction: 2 Na(+) (MNXM27) [side 1] + 17alpha-hydroxypregnenolone 3-sulfate (MNXM734397) [side 1] = 2 Na(+) (MNXM27) [side 2] + 17alpha-hydroxypregnenolone 3-sulfate (MNXM734397) [side 2]
Mass and charge balanced. Transport between compartments.
Compounds:
- Na(+) (MNXM27; chebi:29101), Na, charge 1, SMILES [Na+]
- 17alpha-hydroxypregnenolone 3-sulfate (MNXM734397; chebi:133742), C21H31O6S, charge -1, SMILES CC(=O)[C@@]1(O)CC[C@H]2[C@@H]3CC=C4C[C@@H](OS(=O)(=O)[O-])CC[C@]4(C)[C@H]3CC[C@@]21C

The same reaction in each source database:
- Rhea 71363: 17alpha-hydroxypregnenolone 3-sulfate(out) + 2 Na(+)(out) = 17alpha-hydroxypregnenolone 3-sulfate(in) + 2 Na(+)(in)
